Bioinformatics Analysis of Allele Frequencies and Expression Patterns of ACE2, TMPRSS2 and FURIN in Different Populations and Susceptibility to SARS-CoV-2
Bioinformatics Analysis of Allele Frequencies and Expression Patterns of ACE2, TMPRSS2 and FURIN in Different Populations and Susceptibility to SARS-CoV-2. Mohammad Tarek, et al. Genes (Basel). 2021 Jul;12(7):1041. PMC8303858, F4

Global Interaction Map and regulatory pathways of the ACE2, FURIN and TMPRSS2 interactome. Identified proteins are highlighted in light pink, showing direct regulatory relationships, including binding, post-translational modifications and transcriptional regulation. Differential pathways were generated using the “direct interaction” algorithm to map interactions and relationships. Based on biological process analysis and molecular functions, these proteins are implicated, including FURIN, in cell differentiation, protein cleavage and cell invasion. Unsupervised pathway assessment showed that TMPRSS2 is implicated in several biological pathways, involving cell fusion, viral entry and vascularization, in addition to being associated with severe acute respiratory syndrome pathogenesis, along with ACE2, which was found to be an upstream regulator for several of the identified interactomes involved in viral reproduction and the inflammatory response to viral infections. In silico validation included the protein entities and biological processes involved, along with the interaction types and directionality, along with the PubMed references utilized to derive these interaction types ().

Possible Homo sapiens genes, matched automatically to the figure's text: NPPB, REN, MMP2, CDH1, FURIN, TGFBI, ACE2, APLN, VEGFA, HIF1A, TMPRSS2, ADAM10, INS, MMP9, IFNG, FGF23, SLC2A4, EDN1
